EC 2.7.7.85: diadenylate cyclase (BRENDA) (part 1 of 2)

Zheng, C.; Wang, J.; Luo, Y.; Fu, Y.; Su, J.; He, J. Highly efficient enzymatic preparation of c-di-AMP using the diadenylate cyclase DisA from Bacillus thuringiensis (2013), Enzyme Microb. Technol., 52, 319-324.
Organisms: Bacillus thuringiensis, Bacillus thuringiensis BMB171
Protein: cdaS (D5TM67) [Bacillus thuringiensis, Bacillus thuringiensis BMB171]
Metals and ions: Ca2+ (the enzyme is strictly dependent on divalent cations, activity in presence of 10 mM Ca2+ is 10.6% compared to activity in presence of 10 mM Mg2+) [Bacillus thuringiensis]; Mg2+ (the enzyme is strictly dependent on divalent cations, optimal activity at 10 mM Mg2+) [Bacillus thuringiensis]; Mn2+ (the enzyme is strictly dependent on divalent cations, activity in presence of 10 mM Mn2+ is 13.7% compared to activity in presence of 10 mM Mg2+) [Bacillus thuringiensis]
Subunits: x * 43000, SDS-PAGE [Bacillus thuringiensis]; x * 41100, calculated from sequence [Bacillus thuringiensis]
Molecular weight: 41100 Da (x * 41100, calculated from sequence) [Bacillus thuringiensis]; 43000 Da (x * 43000, SDS-PAGE) [Bacillus thuringiensis]
pH optimum: 9.5 [Bacillus thuringiensis]
pH range: 8.5-10 (pH 8.5: about 50% of maximal activity, pH 10.0: about 40% of maximal activity, CHES buffer) [Bacillus thuringiensis]
Temperature optimum: 55 °C (the enzyme exhibits the highest activity at 55°C for 30 min) [Bacillus thuringiensis]
Temperature range: 45-65 °C (45°C: about 65% of maximal activity, 65°C: about 30% of maximal activity) [Bacillus thuringiensis]
Thermal stability: 60 °C (loss of activity above) [Bacillus thuringiensis]
Cloning: overexpression of the C-terminal His-tagged protein in Escherichia coli [Bacillus thuringiensis]
Names used: disA [Bacillus thuringiensis]

Mehne, F.M.; Gunka, K.; Eilers, H.; Herzberg, C.; Kaever, V.; Stuelke, J. Cyclic di-AMP homeostasis in Bacillus subtilis: both lack and high level accumulation of the nucleotide are detrimental for cell growth (2013), J. Biol. Chem., 288, 2004-2017.
Organisms: Bacillus subtilis, Bacillus subtilis 168
Function: physiological function (the signaling nucleotide cyclic di-3',5'-adenylate is essential for the viability of Bacillus subtilis. However, excess cyclic di-3',5'-adenylate also harms the cells. The activity of the cyclases is subject to regulation. The activity of the diadenylate cyclases is controlled by distinct molecular mechanisms. Isoenzyme CdaA is stimulated by a regulatory interaction with the CdaR protein. In contrast, the activity of CdaS seems to be intrinsically restricted, and a single amino acid substitution is sufficient to drastically increase the activity of the enzyme) [Bacillus subtilis]
Cloning: cdaA and cdaS genes are cloned into the expression vector pET28a, expression in Escherichia coli [Bacillus subtilis]
Names used: CdaA [Bacillus subtilis]; CdaS [Bacillus subtilis]

Witte, C.E.; Whiteley, A.T.; Burke, T.P.; Sauer, J.D.; Portnoy, D.A.; Woodward, J.J. Cyclic di-AMP is critical for Listeria monocytogenes growth, cell wall homeostasis, and establishment of infection (2013), mBio, 4, e00282-13.
Organisms: Listeria monocytogenes
Function: malfunction (reduction of cyclic di-3',5'-adenylate levels by conditional depletion of the di-adenylate cyclase DacA leads to marked decreases in growth rates, both in vitro and in macrophages. Conditional depletion of dacA also leads to increased IFN-beta expression and a concomitant increase in host cell pyroptosis, a result of increased bacteriolysis and subsequent bacterial DNA release); physiological function (cyclic di-3',5'-adenylate coordinates bacterial growth, cell wall stability, and responses to stress and plays a crucial role in the establishment of bacterial infection)
pH optimum: 8 (assay at)
Temperature optimum: 37 °C (assay at)
Names used: dacA

Witte, G.; Hartung, S.; Buettner, K.; Hopfner, K.P. Structural biochemistry of a bacterial checkpoint protein reveals diadenylate cyclase activity regulated by DNA recombination intermediates (2008), Mol. Cell, 30, 167-178.
Organisms: Bacillus subtilis, Thermotoga maritima
Protein: disA (P37573) [Bacillus subtilis]; disA (Q9WY43) [Thermotoga maritima]
Natural substrates and products: 2 ATP -> 2 diphosphate + cyclic di-3',5'-adenylate (specific recognition of adenine in the active site pocked. The enzyme signals DNA structures that interfere with chromosome segregation cyclic di-3',5'-adenylate. The enzyme activity is unaffected by linear DNA or DNA ends but strongly suppressed by branched nucleic acids such as Holliday junctions) [Thermotoga maritima]
Substrates and products: 2 ATP -> 2 diphosphate + cyclic di-3',5'-adenylate (specific recognition of adenine in the active site pocked. The enzyme does not convert GTP to cyclic di-3',5'-guanylate) [Thermotoga maritima]
Metals and ions: Mg2+ [Thermotoga maritima]
Function: physiological function (the enzyme signals DNA structures that interfere with chromosome segregation cyclic di-3',5'-adenylate. The enzyme activity is unaffected by linear DNA or DNA ends but strongly suppressed by branched nucleic acids such as Holliday junctions) [Thermotoga maritima]
Subunits: octamer (2 * 42700) [Thermotoga maritima]; octamer (8 * 42900) [Bacillus subtilis]
Molecular weight: 42700 Da (2 * 42700) [Thermotoga maritima]; 42900 Da (8 * 42900) [Bacillus subtilis]; 300000 Da (gel filtration) [Bacillus subtilis]; 353500 Da (analytical ultracentrifugation) [Thermotoga maritima]; 370000 Da (gel filtration) [Thermotoga maritima]
Crystal structure: crystallisation of apoenzyme, apoenzyme + ATPgammaS, apoenzyme + cordycepin-triphosphate, determination of the crystal structure at 2.1 A [Thermotoga maritima]
Cloning: expression in Escherichia coli [Bacillus subtilis, Thermotoga maritima]
Names used: BsuDisA [Bacillus subtilis]; TmaDisA [Thermotoga maritima]

Woodward, J.; Lavarone, A.; Portnoy, D. C-di-AMP secreted by intracellular Listeria monocytogenes activates a host type I interferon response (2010), Science, 328, 1703-1705.
Organisms: Listeria monocytogenes
Protein: dacA (Q8Y5E4)
Natural substrates and products: 2 ATP -> 2 diphosphate + cyclic di-3',5'-adenylate (the intracellular bacterial pathogen Listeria monocytogenes secretes cyclic di-3',5'-adenylate into the cytosol of the host, where it triggers a cytosolic pathway of innate immunity)
Substrates and products: 2 ATP -> 2 diphosphate + cyclic di-3',5'-adenylate
Function: physiological function (the intracellular bacterial pathogen Listeria monocytogenes secretes cyclic di-3',5'-adenylate into the cytosol of the host, where it triggers a cytosolic pathway of innate immunity)
Names used: dacA; Lmo2120 protein

Mueller, M.; Deimling, T.; Hopfner, K.P.; Witte, G. Structural analysis of the diadenylate cyclase reaction of DNA-integrity scanning protein A (DisA) and its inhibition by 3-dATP (2015), Biochem. J., 469, 367-374.
Organisms: Thermotoga maritima, Thermotoga maritima DSM 3109
Protein: disA (Q9WY43) [Thermotoga maritima, Thermotoga maritima DSM 3109]
Inhibitors (-): 3'-dATP (competitive inhibitor of the diadenylate cyclase domain, binds in the same position as ATP) [Thermotoga maritima]
IC50: 0.003 mM for 3'-dATP (pH 9.5, 60°C) [Thermotoga maritima]
Variants: D75N (inactive) [Thermotoga maritima]
Subunits: octamer (8 * 42000, calculated) [Thermotoga maritima]
Molecular weight: 42000 Da [Thermotoga maritima]; 339000 Da (gel filtration, mutant D75N) [Thermotoga maritima]
Crystal structure: structure in the presence of 3'-dATP and Mn2+. The metal ion is octahedrally coordinated with all six coordination positions occupied by oxygen ligands. The three phosphate groups from 3'-dATP together with Asp75 from the adjacent subunit and two water molecules are all located between 2.0 and 2.5 A from the manganese. The pre-reaction state shows a highly coordinated arrangement of the two ATP (-analogues) in almost optimal distance for the nucleophilic attack of the 3'-OH on the alpha-phosphate of the neighbouring ATP. The rate-limiting step of cyclic di-AMP synthesis by DisA is not defined by the reaction itself, but rather by the accessibility of the active site [Thermotoga maritima]
Names used: disA [Thermotoga maritima]; DNA integrity scanning protein [Thermotoga maritima]

Cheng, X.; Zheng, X.; Zhou, X.; Zeng, J.; Ren, Z.; Xu, X.; Cheng, L.; Li, M.; Li, J.; Li, Y. Regulation of oxidative response and extracellular polysaccharide synthesis by a diadenylate cyclase in Streptococcus mutans (2016), Environ. Microbiol., 18, 904-922.
Organisms: Streptococcus mutans, Streptococcus mutans UA159
Protein: dacA (Q8DTC4) [Streptococcus mutans, Streptococcus mutans UA159]
Function: physiological function (in-frame deletion of the cdaA gene causes decreased cyclic di-AMP levels, increased sensitivity to hydrogen peroxide and increased production of extracellular polysaccharides. More than 200 genes are significantly upregulated or downregulated in the cdaA mutant. Genes with increased or decreased expression are clustered in cellular polysaccharide biosynthetic processes and oxidoreductase activity respectively. The expression of several genomic islands, such as GTFB/C, TnSmu, CRISPR1-Cas and CRISPR2-Cas, is altered in the cdaA mutant) [Streptococcus mutans]
Names used: CdaA [Streptococcus mutans]; SMU_1428c [Streptococcus mutans]

Zheng, C.; Ma, Y.; Wang, X.; Xie, Y.; Ali, M.K.; He, J. Functional analysis of the sporulation-specific diadenylate cyclase CdaS in Bacillus thuringiensis (2015), Front. Microbiol., 6, 908.
Organisms: Bacillus thuringiensis, Bacillus thuringiensis BMB171
Protein: cdaS (D5TM67) [Bacillus thuringiensis, Bacillus thuringiensis BMB171]
Substrates and products: 2 ADP -> ? + cyclic di-3',5'-adenylate (product: ADP is partially converted to cyclic di-AMP, but the yield is lower compared with that using ATP as the substrate) [Bacillus thuringiensis, Bacillus thuringiensis BMB171]; 2 ATP -> 2 diphosphate + cyclic di-3',5'-adenylate [Bacillus thuringiensis, Bacillus thuringiensis BMB171]; enzyme displays weak ADPase activity [Bacillus thuringiensis, Bacillus thuringiensis BMB171]
Metals and ions: Mg2+ (best activator, maximum activity at 10 mM) [Bacillus thuringiensis]; activity is strictly dependent on divalent cations [Bacillus thuringiensis]
Function: physiological function (transcription of CdaS is initiated by the sporulation-specific sigma factor sigma(H) and the deletion of CdaS significantly delays sporulation and parasporal crystal formation. Deletion of all the three diadenylate cyclase genes from a single strain is unsuccessful) [Bacillus thuringiensis]
Variants: deletion of the N-terminal YojJ domain leads to complete loss of activity. Truncated proteins CdaS28-201, CdaS17-201, and CdaS11-201 show no diadenylate cyclase activity and CdaS10-201, CdaS9-201, CdaS8-201, CdaS7-201, and CdaS5-201 have only weak activity, while CdaS4-201 activity is comparable with wild type CdaS [Bacillus thuringiensis]
Subunits: hexamer (6 * 22000, SDS-PAGe, 6 * 23300, calculated) [Bacillus thuringiensis]
Molecular weight: 22000 Da [Bacillus thuringiensis]; 23300 Da [Bacillus thuringiensis]; 155000 Da (gel filtration) [Bacillus thuringiensis]
pH optimum: 7.5 [Bacillus thuringiensis]
Names used: CdaS [Bacillus thuringiensis]

Gundlach, J.; Mehne, F.M.; Herzberg, C.; Kampf, J.; Valerius, O.; Kaever, V.; Stuelke, J. An essential poison: synthesis and degradation of cyclic di-AMP in Bacillus subtilis (2015), J. Bacteriol., 197, 3265-3274.
Organisms: Bacillus subtilis, Bacillus subtilis 168
Protein: cdaA (Q45589) [Bacillus subtilis, Bacillus subtilis 168]
Function: physiological function (enzyme forms a complex with the regulatory protein CdaR and the glucosamine-6-phosphate mutase GlmM. cCaA, cdaR, and GlmM form a gene cluster that is conserved throughout the firmicutes. Data suggest that GlmM and GlmS are involved in the control of cyclic di-AMP synthesis. They convert glutamine and fructose-6-phosphate to glutamate and glucosamine-1-phosphate. Cyclic di-AMP synthesis is enhanced if the cells are grown in the presence of glutamate compared to that in glutamine-grown cells) [Bacillus subtilis]
Localisation: membrane [Bacillus subtilis]

Rismondo, J.; Gibhardt, J.; Rosenberg, J.; Kaever, V.; Halbedel, S.; Commichau, F.M. Phenotypes associated with the essential diadenylate cyclase CdaA and its potential regulator CdaR in the human pathogen Listeria monocytogenes (2016), J. Bacteriol., 198, 416-426.
Organisms: Listeria monocytogenes, Listeria monocytogenes ATCC BAA-679
Protein: dacA (Q8Y5E4) [Listeria monocytogenes, Listeria monocytogenes ATCC BAA-679]
Function: physiological function (regulator protein CdaR negatively influences CdaA activity and the role of CdaR is most evident at a high growth temperature. A cdaR mutant strain is less susceptible to lysozyme. CdaA contributes to cell division, and cells depleted of CdaA are prone to lysis. The growth defect of a CdaA depletion strain can be partially restored by increasing the osmolarity of the growth medium) [Listeria monocytogenes]
Localisation: membrane (CdaA is an integral membrane protein that interacts with its potential regulatory protein, CdaR, via the transmembrane protein domain. The presence of the CdaR protein is not required for the membrane localization and abundance of CdaA) [Listeria monocytogenes]
Names used: CdaA [Listeria monocytogenes]; dacA [Listeria monocytogenes]

Mehne, F.M.; Schroeder-Tittmann, K.; Eijlander, R.T.; Herzberg, C.; Hewitt, L.; Kaever, V.; Lewis, R.J.; Kuipers, O.P.; Tittmann, K.; Stuelke, J. Control of the diadenylate cyclase CdaS in Bacillus subtilis: an autoinhibitory domain limits cyclic di-AMP production (2014), J. Biol. Chem., 289, 21098-21107.
Organisms: Bacillus subtilis, Bacillus subtilis 168
Protein: cdaS (O31854) [Bacillus subtilis, Bacillus subtilis 168]
Variants: A61V (11.6fold increase in cyclic di-AMP production) [Bacillus subtilis]; A76V (4.3fold increase in cyclic di-AMP production) [Bacillus subtilis]; E46K (19.5fold increase in cyclic di-AMP production) [Bacillus subtilis]; L44F (90.5fold increase in cyclic di-AMP production) [Bacillus subtilis]; very low expression of CdaS as the single diadenylate cyclase results in the appearance of spontaneous suppressor mutations. Several of these mutations in the cdaS gene affect the N-terminal domain of CdaS. The corresponding CdaS mutant proteins exhibit a significantly increased enzymatic activity. Deletion of the first or both N-terminal domain alpha-helices results also in strongly increased activity. The mutations and the deletions of the N-terminal domain result in conformational changes that lead to highly increased enzymatic activity. Although the full-length CdaS protein forms hexamers, a truncated version with a deletion of the first N-terminal helix formed dimers with high enzyme activity [Bacillus subtilis]; P201Q (12.8fold increase in cyclic di-AMP production) [Bacillus subtilis]
Subunits: dimer (2 * 23000, calculated, plus hexamer and monomer) [Bacillus subtilis]; hexamer (6 * 23000, calculated, plus monomer and dimer) [Bacillus subtilis]; monomer (1 * 23000, calculated, plus hexamer and dimer) [Bacillus subtilis]
Molecular weight: 17000 Da (and 37000 and 167000 Da, gel filtration) [Bacillus subtilis]; 23000 Da [Bacillus subtilis]; 37000 Da (and 167000 and 17000 Da, gel filtration) [Bacillus subtilis]; 167000 Da (and 37000 and 17000 Da, gel filtration) [Bacillus subtilis]

Rosenberg, J.; Dickmanns, A.; Neumann, P.; Gunka, K.; Arens, J.; Kaever, V.; Stuelke, J.; Ficner, R.; Commichau, F.M. Structural and biochemical analysis of the essential diadenylate cyclase CdaA from Listeria monocytogenes (2015), J. Biol. Chem., 290, 6596-6606.
Organisms: Listeria monocytogenes, Listeria monocytogenes ATCC BAA-679
Protein: dacA (Q8Y5E4) [Listeria monocytogenes, Listeria monocytogenes ATCC BAA-679]
Metals and ions: Co2+ (or Mn2+, required. Maximum activity at 0.75-10 mM) [Listeria monocytogenes]; Mn2+ (or Co2+, required. Maximum activity at 0.75-5 mM) [Listeria monocytogenes]
Variants: both N-terminally truncated protein lacking first 100 residues, i.e. the transmembrane domain and the CC motif, and the N-terminally truncated protein lacking first 80 residues are enzymatically active, The shorter DAC variant is 6.5fold more active than the longer variant [Listeria monocytogenes]
Crystal structure: structure of N-terminally truncated protein lacking first 100 residues, i.e. the transmembrane domain and the CC motif, to 2.8 A resolution. The protein exhibits an overall globular fold with the long N-terminally located helix (alpha1) flanking the core [Listeria monocytogenes]
Cloning: expression of truncated CdaA variants in Escherichia coli [Listeria monocytogenes]

Zhu, Y.; Pham, T.H.; Nhiep, T.H.; Vu, N.M.; Marcellin, E.; Chakrabortti, A.; Wang, Y.; Waanders, J.; Lo, R.; Huston, W.M.; Bansal, N.; Nielsen, L.K.; Liang, Z.X.; Turner, M.S. Cyclic-di-AMP synthesis by the diadenylate cyclase CdaA is modulated by the peptidoglycan biosynthesis enzyme GlmM in Lactococcus lactis (2016), Mol. Microbiol., 99, 1015-1027.
Organisms: Lactococcus lactis
Function: physiological function (the mutation I154F in phosphoglucosamine mutase gene GlmM results in a lowering of the cyclic di-AMP level and a reduction in the key peptidoglycan precursor UDP-N-acetylglucosamine. Cyclic di-AMP synthesis by CdaA is inhibited by GlmM mutant I154F more than GlmM and GlmM mutant I154F binds more strongly to CdaA than GlmM. Mutations in the cdaA restore osmoresistance in phosphodiesterase gdpP-defective mutants)
Names used: CdaA

Dengler, V.; McCallum, N.; Kiefer, P.; Christen, P.; Patrignani, A.; Vorholt, J.A.; Berger-Baechi, B.; Senn, M.M. Mutation in the C-di-AMP cyclase dacA affects fitness and resistance of methicillin resistant Staphylococcus aureus (2013), PLoS ONE, 8, e73512.
Organisms: Staphylococcus aureus, Staphylococcus aureus NCTC 8325
Protein: dacA (Q2FW92) [Staphylococcus aureus, Staphylococcus aureus NCTC 8325]
Function: physiological function (introduction of single nucleotide polymorphism G206S into an isogenic highly resistant but slower growing strain reduces resistance and increases its growth rate, suggesting a direct connection between the dacA mutation and the phenotypic differences of these strains. The dacA mutation decreases cyclic di-AMP levels resulting in reduced autolysis, increased salt tolerance and a reduction in the basal expression of the cell wall stress stimulon) [Staphylococcus aureus]
Variants: G206S (single nucleotide polymorphism identified in in a faster growing but less resistant strain of an isogenic MRSA strain pair that differs in methicillin resistance levels and fitness) [Staphylococcus aureus]
Names used: dacA [Staphylococcus aureus]; SAOUHSC_02407 [Staphylococcus aureus]

Opoku-Temeng, C.; Sintim, H.O. Inhibition of cyclic diadenylate cyclase, DisA, by polyphenols (2016), Sci. Rep., 6, 25445.
Organisms: Bacillus subtilis
Inhibitors (-): Tannic acid (inhibits both DisA and phosphodiesterase YybT); theaflavin-3'-gallate (specifically inhibits DisA but not phosphodiesterase YybT); theaflavin-3,3'-digallate (specifically inhibits DisA but not phosphodiesterase YybT)
IC50: 0.0085 mM for theaflavin-3,3'-digallate (pH 7.5, 30°C); 0.0236 mM for theaflavin-3'-gallate (pH 7.5, 30°C)
Names used: disA

Pham, T.H.; Liang, Z.X.; Marcellin, E.; Turner, M.S. Replenishing the cyclic-di-AMP pool regulation of diadenylate cyclase activity in bacteria (2016), Curr. Genet., 62, 731-738 .
Organisms: Bacillus amyloliquefaciens, Bacillus anthracis, Bacillus licheniformis, Bacillus licheniformis ATCC 14580, Bacillus licheniformis DSM 13, Bacillus licheniformis Gibson 46, Bacillus licheniformis JCM 2505, Bacillus licheniformis NBRC 12200, Bacillus licheniformis NCIMB 9375, Bacillus licheniformis NRRL NRS-1264, Bacillus subtilis, Bacillus subtilis 168, Clostridium botulinum, Clostridium ljungdahlii, Clostridium ljungdahlii ATCC 55383, Clostridium ljungdahlii DSM 13528, Clostridium ljungdahlii PETC, Clostridium novyi, Clostridium novyi NT, Clostridium perfringens, Clostridium perfringens DSM 756, Clostridium perfringens JCM 1290, Clostridium perfringens NCIMB 6125, Clostridium perfringens NCTC 8237, Clostridium perfringens type A, Enterococcus faecalis, Enterococcus faecalis ERV62, Geobacter sulfurreducens, Geobacter sulfurreducens ATCC 51573, Geobacter sulfurreducens DSM 12127, Geobacter sulfurreducens PCA, Lacticaseibacillus rhamnosus, Lacticaseibacillus rhamnosus ATCC 8530, Lactobacillus acidophilus, Lactobacillus acidophilus ATCC 700396, Lactobacillus acidophilus N2, Lactobacillus acidophilus NCFM, Lactobacillus acidophilus NCK56, Lactococcus cremoris, Lactococcus cremoris MG1363, Lactococcus cremoris Sk11, Listeria monocytogenes EGD, Listeria monocytogenes EGD ATCC BAA-679, Listeria monocytogenes EGD EGD-e, Staphylococcus aureus, Staphylococcus aureus NCTC 8325, Staphylococcus aureus PS 47, Streptococcus equi subsp. zooepidemicus, Streptococcus mutans serotype c, Streptococcus mutans serotype c ATCC 700610, Streptococcus mutans serotype c UA159, Streptococcus pneumoniae, Streptococcus pneumoniae ATCC 700669, Streptococcus pyogenes serotype M2, Streptococcus pyogenes serotype M2 MGAS10270, Tetragenococcus halophilus, Tetragenococcus halophilus DSM 20338, Tetragenococcus halophilus JCM 20259, Tetragenococcus halophilus NBRC 12172, Tetragenococcus halophilus NCIMB 9735
Protein: A0A0D7XMK3 [Bacillus amyloliquefaciens]; dacA (A0A2A8KZ47) [Bacillus anthracis]; ybbP (Q65P49) [Bacillus licheniformis, Bacillus licheniformis ATCC 14580, Bacillus licheniformis DSM 13, Bacillus licheniformis Gibson 46, Bacillus licheniformis JCM 2505, Bacillus licheniformis NBRC 12200, Bacillus licheniformis NCIMB 9375, Bacillus licheniformis NRRL NRS-1264]; cdaA (Q45589) [Bacillus subtilis, Bacillus subtilis 168]; A0A0C2N691 [Clostridium botulinum]; disA_1 (D8GIJ7) [Clostridium ljungdahlii, Clostridium ljungdahlii ATCC 55383, Clostridium ljungdahlii DSM 13528, Clostridium ljungdahlii PETC]; dacA (A0PXZ3) [Clostridium novyi, Clostridium novyi NT]; dacA (A0A0H2YU52) [Clostridium perfringens, Clostridium perfringens DSM 756, Clostridium perfringens JCM 1290, Clostridium perfringens NCIMB 6125, Clostridium perfringens NCTC 8237, Clostridium perfringens type A]; A0A2Z6BU13 [Enterococcus faecalis, Enterococcus faecalis ERV62]; dacA (Q74EU1) [Geobacter sulfurreducens, Geobacter sulfurreducens ATCC 51573, Geobacter sulfurreducens DSM 12127, Geobacter sulfurreducens PCA]; A0A2A5L6R6 [Lacticaseibacillus rhamnosus, Lacticaseibacillus rhamnosus ATCC 8530]; dacA (Q5FL37) [Lactobacillus acidophilus, Lactobacillus acidophilus ATCC 700396, Lactobacillus acidophilus N2, Lactobacillus acidophilus NCFM, Lactobacillus acidophilus NCK56]; dacA (A2RIF7), Q031P4 [Lactococcus cremoris]; dacA (A2RIF7) [Lactococcus cremoris MG1363]; Q031P4 [Lactococcus cremoris Sk11]; dacA (Q8Y5E4) [Listeria monocytogenes EGD, Listeria monocytogenes EGD ATCC BAA-679, Listeria monocytogenes EGD EGD-e]; dacA (Q2FW92) [Staphylococcus aureus, Staphylococcus aureus NCTC 8325, Staphylococcus aureus PS 47]; A0A2X3T317 [Streptococcus equi subsp. zooepidemicus]; dacA (Q8DTC4) [Streptococcus mutans serotype c, Streptococcus mutans serotype c ATCC 700610, Streptococcus mutans serotype c UA159]; A0A0B7L730 [Streptococcus pneumoniae, Streptococcus pneumoniae ATCC 700669]; Q1JH51 [Streptococcus pyogenes serotype M2, Streptococcus pyogenes serotype M2 MGAS10270]; G4L7W3 (Pediococcus halophilus) [Tetragenococcus halophilus, Tetragenococcus halophilus DSM 20338, Tetragenococcus halophilus JCM 20259, Tetragenococcus halophilus NBRC 12172, Tetragenococcus halophilus NCIMB 9735]
Natural substrates and products: 2 ATP -> 2 diphosphate + cyclic di-3',5'-adenylate [Bacillus subtilis, Staphylococcus aureus, Streptococcus pneumoniae, Streptococcus mutans serotype c, Streptococcus pyogenes serotype M2, Streptococcus equi subsp. zooepidemicus, Enterococcus faecalis, Bacillus amyloliquefaciens, Bacillus licheniformis, Bacillus anthracis, Tetragenococcus halophilus, Clostridium novyi, Clostridium ljungdahlii, Clostridium perfringens, Clostridium botulinum, Geobacter sulfurreducens, Listeria monocytogenes EGD, Lactococcus cremoris, Lacticaseibacillus rhamnosus, Lactobacillus acidophilus, Tetragenococcus halophilus JCM 20259, Listeria monocytogenes EGD EGD-e, Lactococcus cremoris Sk11, Staphylococcus aureus NCTC 8325, Bacillus subtilis 168, Tetragenococcus halophilus DSM 20338, Tetragenococcus halophilus NCIMB 9735, Clostridium ljungdahlii DSM 13528, Bacillus licheniformis NCIMB 9375, Enterococcus faecalis ERV62, Bacillus licheniformis Gibson 46, Clostridium novyi NT, Clostridium perfringens NCIMB 6125, Clostridium perfringens NCTC 8237, Clostridium perfringens JCM 1290, Bacillus licheniformis JCM 2505, Streptococcus mutans serotype c ATCC 700610, Tetragenococcus halophilus NBRC 12172, Lactococcus cremoris MG1363, Lactobacillus acidophilus NCFM, Streptococcus pyogenes serotype M2 MGAS10270, Bacillus licheniformis NRRL NRS-1264, Clostridium perfringens type A, Lacticaseibacillus rhamnosus ATCC 8530, Geobacter sulfurreducens PCA, Clostridium ljungdahlii PETC, Streptococcus pneumoniae ATCC 700669, Listeria monocytogenes EGD ATCC BAA-679, Lactobacillus acidophilus ATCC 700396, Geobacter sulfurreducens ATCC 51573, Lactobacillus acidophilus NCK56, Clostridium perfringens DSM 756, Bacillus licheniformis NBRC 12200, Staphylococcus aureus PS 47, Bacillus licheniformis ATCC 14580, Lactobacillus acidophilus N2, Streptococcus mutans serotype c UA159, Bacillus licheniformis DSM 13, Clostridium ljungdahlii ATCC 55383, Geobacter sulfurreducens DSM 12127]
Activators (+): CdaR (binds directly to enzyme CdaA in the CdaA-CdaR-GlmM protein complex) [Bacillus subtilis, Staphylococcus aureus, Streptococcus pneumoniae, Streptococcus mutans serotype c, Streptococcus pyogenes serotype M2, Streptococcus equi subsp. zooepidemicus, Enterococcus faecalis, Bacillus amyloliquefaciens, Bacillus licheniformis, Bacillus anthracis, Tetragenococcus halophilus, Clostridium novyi, Clostridium ljungdahlii, Clostridium perfringens, Clostridium botulinum, Geobacter sulfurreducens, Listeria monocytogenes EGD, Lactococcus cremoris, Lacticaseibacillus rhamnosus, Lactobacillus acidophilus]
Inhibitors (-): 3'-deoxyATP (cordycepin triphosphate) [Bacillus amyloliquefaciens, Bacillus anthracis, Bacillus licheniformis, Bacillus subtilis, Clostridium botulinum, Clostridium ljungdahlii, Clostridium novyi, Clostridium perfringens, Enterococcus faecalis, Geobacter sulfurreducens, Lacticaseibacillus rhamnosus, Lactobacillus acidophilus, Listeria monocytogenes EGD, Staphylococcus aureus, Streptococcus equi subsp. zooepidemicus, Streptococcus mutans serotype c, Streptococcus pneumoniae, Streptococcus pyogenes serotype M2, Tetragenococcus halophilus]; 3'-deoxyATP (cordycepin triphosphate; cordycepin triphosphate) [Lactococcus cremoris]; cordycepin (3'-deoxy adenosine) [Bacillus amyloliquefaciens, Bacillus anthracis, Bacillus licheniformis, Bacillus subtilis, Clostridium botulinum, Clostridium ljungdahlii, Clostridium novyi, Clostridium perfringens, Enterococcus faecalis, Geobacter sulfurreducens, Lacticaseibacillus rhamnosus, Lactobacillus acidophilus, Listeria monocytogenes EGD, Staphylococcus aureus, Streptococcus equi subsp. zooepidemicus, Streptococcus mutans serotype c, Streptococcus pneumoniae, Streptococcus pyogenes serotype M2, Tetragenococcus halophilus]; cordycepin (3'-deoxy adenosine; 3'-deoxy adenosine) [Lactococcus cremoris]; GlmM (binds directly to enzyme CdaA in the CdaA-CdaR-GlmM protein complex) [Bacillus amyloliquefaciens, Bacillus anthracis, Bacillus licheniformis, Bacillus subtilis, Clostridium botulinum, Clostridium ljungdahlii, Clostridium novyi, Clostridium perfringens, Enterococcus faecalis, Geobacter sulfurreducens, Lacticaseibacillus rhamnosus, Lactobacillus acidophilus, Listeria monocytogenes EGD, Staphylococcus aureus, Streptococcus equi subsp. zooepidemicus, Streptococcus mutans serotype c, Streptococcus pneumoniae, Streptococcus pyogenes serotype M2, Tetragenococcus halophilus]; GlmM (binds directly to enzyme CdaA in the CdaA-CdaR-GlmM protein complex; binds directly to enzyme CdaA in the CdaA-CdaR-GlmM protein complex) [Lactococcus cremoris]; suramin [Bacillus amyloliquefaciens, Bacillus anthracis, Bacillus licheniformis, Bacillus subtilis, Clostridium botulinum, Clostridium ljungdahlii, Clostridium novyi, Clostridium perfringens, Enterococcus faecalis, Geobacter sulfurreducens, Lacticaseibacillus rhamnosus, Lactobacillus acidophilus, Lactococcus cremoris, Listeria monocytogenes EGD, Staphylococcus aureus, Streptococcus equi subsp. zooepidemicus, Streptococcus mutans serotype c, Streptococcus pneumoniae, Streptococcus pyogenes serotype M2, Tetragenococcus halophilus]
Function: metabolism (regulation of diadenylate cyclase activity in bacteria, replenishing the cyclic-di-AMP pool, overview. The intracellular pool of c-di-AMP is maintained by the activities of diadenylate cyclase (DAC) and phosphodiesterase (PDE) enzymes, as well as possibly via c-di-AMP export. Transient regulation of DAC enzyme in the CdaA-CdaR-GlmM protein complex) [Bacillus subtilis, Staphylococcus aureus, Streptococcus pneumoniae, Streptococcus mutans serotype c, Streptococcus pyogenes serotype M2, Streptococcus equi subsp. zooepidemicus, Enterococcus faecalis, Bacillus amyloliquefaciens, Bacillus licheniformis, Bacillus anthracis, Tetragenococcus halophilus, Clostridium novyi, Clostridium ljungdahlii, Clostridium perfringens, Clostridium botulinum, Geobacter sulfurreducens, Listeria monocytogenes EGD, Lactococcus cremoris, Lacticaseibacillus rhamnosus, Lactobacillus acidophilus]; physiological function (a broadly conserved second messenger is cyclic-di-AMP (c-di-AMP) which regulates a range of processes including cell wall homeostasis, potassium uptake, DNA repair, fatty acid synthesis, biofilm formation and central metabolism in bacteria. Regulators of the membrane-bound enzyme CdaA are the membrane-bound CdaR and the phosphoglucosamine mutase GlmM which both bind directly to the DAC) [Bacillus subtilis, Staphylococcus aureus, Streptococcus pneumoniae, Streptococcus mutans serotype c, Streptococcus pyogenes serotype M2, Streptococcus equi subsp. zooepidemicus, Enterococcus faecalis, Bacillus amyloliquefaciens, Bacillus licheniformis, Bacillus anthracis, Tetragenococcus halophilus, Clostridium novyi, Clostridium ljungdahlii, Clostridium perfringens, Clostridium botulinum, Geobacter sulfurreducens, Listeria monocytogenes EGD, Lactococcus cremoris, Lacticaseibacillus rhamnosus, Lactobacillus acidophilus]
Localisation: membrane [Bacillus subtilis, Staphylococcus aureus, Streptococcus pneumoniae, Streptococcus mutans serotype c, Streptococcus pyogenes serotype M2, Streptococcus equi subsp. zooepidemicus, Enterococcus faecalis, Bacillus amyloliquefaciens, Bacillus licheniformis, Bacillus anthracis, Tetragenococcus halophilus, Clostridium novyi, Clostridium ljungdahlii, Clostridium perfringens, Clostridium botulinum, Geobacter sulfurreducens, Listeria monocytogenes EGD, Lactococcus cremoris, Lacticaseibacillus rhamnosus, Lactobacillus acidophilus]
Subunits: homodimer (the dimer-forming CdaA contains three transmembrane domains with the DAC domain (Dis_N Pfam PF02457) located intracellularly, while CdaR contains one transmembrane domain and several YbbR domains (Pfam PF07949) predicted to be located extracellularly) [Bacillus subtilis, Staphylococcus aureus, Streptococcus pneumoniae, Streptococcus mutans serotype c, Streptococcus pyogenes serotype M2, Streptococcus equi subsp. zooepidemicus, Enterococcus faecalis, Bacillus amyloliquefaciens, Bacillus licheniformis, Bacillus anthracis, Tetragenococcus halophilus, Clostridium novyi, Clostridium ljungdahlii, Clostridium perfringens, Clostridium botulinum, Geobacter sulfurreducens, Listeria monocytogenes EGD, Lactococcus cremoris, Lacticaseibacillus rhamnosus, Lactobacillus acidophilus]; the DAC enzyme is organized in the CdaA-CdaR-GlmM protein complex [Bacillus subtilis, Staphylococcus aureus, Streptococcus pneumoniae, Streptococcus mutans serotype c, Streptococcus pyogenes serotype M2, Streptococcus equi subsp. zooepidemicus, Enterococcus faecalis, Bacillus amyloliquefaciens, Bacillus licheniformis, Bacillus anthracis, Tetragenococcus halophilus, Clostridium novyi, Clostridium ljungdahlii, Clostridium perfringens, Clostridium botulinum, Geobacter sulfurreducens, Listeria monocytogenes EGD, Lactococcus cremoris, Lacticaseibacillus rhamnosus, Lactobacillus acidophilus]
Cloning: gene cdaA, genetic organization of CdaA, CdaR, and GlmM encoding genes [Bacillus subtilis, Staphylococcus aureus, Streptococcus pneumoniae, Streptococcus mutans serotype c, Streptococcus pyogenes serotype M2, Streptococcus equi subsp. zooepidemicus, Enterococcus faecalis, Bacillus amyloliquefaciens, Bacillus licheniformis, Bacillus anthracis, Tetragenococcus halophilus, Clostridium novyi, Clostridium ljungdahlii, Clostridium perfringens, Clostridium botulinum, Geobacter sulfurreducens, Listeria monocytogenes EGD, Lactococcus cremoris, Lacticaseibacillus rhamnosus, Lactobacillus acidophilus]
Names used: CdaA [Bacillus subtilis, Staphylococcus aureus, Streptococcus pneumoniae, Streptococcus mutans serotype c, Streptococcus pyogenes serotype M2, Streptococcus equi subsp. zooepidemicus, Enterococcus faecalis, Bacillus amyloliquefaciens, Bacillus licheniformis, Bacillus anthracis, Tetragenococcus halophilus, Clostridium novyi, Clostridium ljungdahlii, Clostridium perfringens, Clostridium botulinum, Geobacter sulfurreducens, Listeria monocytogenes EGD, Lactococcus cremoris, Lacticaseibacillus rhamnosus, Lactobacillus acidophilus]; Cyclic di-AMP synthase [Bacillus subtilis]; Dac [Bacillus subtilis, Staphylococcus aureus, Streptococcus pneumoniae, Streptococcus mutans serotype c, Streptococcus pyogenes serotype M2, Streptococcus equi subsp. zooepidemicus, Enterococcus faecalis, Bacillus amyloliquefaciens, Bacillus licheniformis, Bacillus anthracis, Tetragenococcus halophilus, Clostridium novyi, Clostridium ljungdahlii, Clostridium perfringens, Clostridium botulinum, Geobacter sulfurreducens, Listeria monocytogenes EGD, Lactococcus cremoris, Lacticaseibacillus rhamnosus, Lactobacillus acidophilus]; dacA [Bacillus subtilis, Staphylococcus aureus, Streptococcus pneumoniae, Streptococcus mutans serotype c, Streptococcus pyogenes serotype M2, Streptococcus equi subsp. zooepidemicus, Enterococcus faecalis, Bacillus amyloliquefaciens, Bacillus licheniformis, Bacillus anthracis, Tetragenococcus halophilus, Clostridium novyi, Clostridium ljungdahlii, Clostridium perfringens, Clostridium botulinum, Geobacter sulfurreducens, Lactococcus cremoris, Lactobacillus acidophilus]; dacA_1 [Lacticaseibacillus rhamnosus]; ybbP [Streptococcus pneumoniae, Bacillus licheniformis, Bacillus anthracis]; yedA [Listeria monocytogenes EGD]